Type: synthetic organic

Targets:
1. 5-HT2A receptor [Htr2a] (agonist, full agonist; pKi 7.8; rat; PMID 9655845)
2. 5-HT2A receptor [HTR2A] (agonist, full agonist; pKi 8.9-9.2; human; PMID 15322733, 9933142)
3. 5-HT2B receptor [HTR2B] (agonist, full agonist; pKi 7.4-7.6; human; PMID 15322733, 9933142)
4. 5-HT2C receptor [HTR2C] (agonist, full agonist; pKi 6.8-8.9; human; PMID 15322733, 9933142, 10611640)
5. 5-HT2C receptor [Htr2c] (agonist, full agonist; pKi 6.6; rat; PMID 9282936)

Ligand: brolamfetamine